Pyrimidine Nucleobase Degradation (MetaCyc pathway class)

ModelSEED biochemistry holds 17 reactions in this class.

Broader classes: Pyrimidine Nucleotide Degradation; Nucleoside and Nucleotide Degradation; Degradation/Utilization/Assimilation

Narrower classes: Uracil Degradation

Pathways whose reactions all fall in this class (6):
- pyrimidine ribonucleosides degradation (2 reactions)
- superpathway of pyrimidine ribonucleosides degradation (5 reactions)
- thymine degradation (3 reactions)
- uracil degradation I (reductive) (3 reactions)
- uracil degradation II (oxidative) (3 reactions)
- uracil degradation III (6 reactions)